Probable transcriptional regulatory protein YedW (yedW, b1969, UniProt P76340)

Organism: Escherichia coli K-12 MG1655
General function: transcription, DNA-templated
Specific function: Probable member of a two-component regulatory system YedW/YedV.

Gene Ontology:
Function: cytoplasm; DNA binding; phosphorelay signal transduction system; regulation of transcription, DNA-templated; transcription, DNA-templated